# CatSpermasome complex
Type: complex
Organism: Homo sapiens
Identifier: SIGNOR-C574
Members: CATSPERD, TMEM249, CATSPER2, CATSPERE, CATSPERZ, CATSPER1, CATSPER3, CATSPERB, CATSPERG, EFCAB9, CATSPER4, TMEM262

Targets:
CatSpermasome complex (complex) up-regulates the quantity of calcium(2+) (small molecule) by relocalization. PMID 25457194